SPPL2A (signal peptide peptidase-like 2A)
Signalling relations curated in SPIKE. Organism: Homo sapiens.

- Interacts with: SGTA (Y2H) [PMID 16189514]